One subsystem of OptFlux repository model iCyh755, a genome-scale metabolic model of an organism that the file does not name: 2 reactions and 1 gene.
The model file names no subsystems; reactions are grouped by the subsystem or pathway that their identifiers have in BiGG, VMH, KEGG or MetaCyc, so a group may be only a fragment of its pathway.

1. FMNH2:NADP+ oxidoreductase, EC 1.5.1.29
   H+ + NADPH + FMN → NADP + FMNH2  (cytosol)
   Genes: Cyan8802_1209

2. FMNH2:NAD+ oxidoreductase, EC 1.5.1.29
   NADH + H+ + FMN → NAD + FMNH2  (cytosol)
   Genes: Cyan8802_1209

Subsystem: Butirosin and neomycin biosynthesis